EC 1.21.1.2: 2,4-dichlorobenzoyl-CoA reductase (BRENDA)
Synonyms: 4-chlorobenzoate-coenzyme A dehalogenase, 4-chlorobenzoyl-CoA dehalogenase, 4-chlorobenzoyl-coenzyme A dehalogenase
KEGG pathways: Microbial metabolism in diverse environments

Romanov, V.; Hausinger, R.P. NADPH-dependent reductive ortho dehalogenation of 2,4-dichlorobenzoic acid in Corynebacterium sepedonicum KZ-4 and Coryneform Bacterium strain NBT-1 via 2,4-dichlorobenzoyl coenzym A (1996), J. Bacteriol., 178, 2656-2661.
Organisms: Clavibacter michiganensis subsp. sepedonicus, Clavibacter michiganensis subsp. sepedonicus KZ-4, Coryneform bacterium, Coryneform bacterium NTB-1
Protein: formerly named Alcaligenes denitrificans [Coryneform bacterium, Coryneform bacterium NTB-1]
Natural substrates and products: 2,4-dichlorobenzoyl-CoA + NADPH -> 4-chlorobenzoyl-CoA + NADP+ + chloride [Clavibacter michiganensis subsp. sepedonicus, Clavibacter michiganensis subsp. sepedonicus KZ-4]; 2,4-dichlorobenzoyl-CoA + NADPH -> 4-chlorobenzoyl-CoA + NADP+ + chloride (pathway for 2,4-dichlorobenzoate catabolism) [Coryneform bacterium, Coryneform bacterium NTB-1]
Substrates and products: 2,4-dichlorobenzoyl-CoA + NADPH -> 4-chlorobenzoyl-CoA + NADP+ + chloride [Coryneform bacterium, Coryneform bacterium NTB-1]
Cofactors: CoA (conversion of 2,4-dichlorobenzoyl-CoA in cytosolic fraction) [Clavibacter michiganensis subsp. sepedonicus]; NADH (10% accumulation of 4-chlorobenzoyl-CoA in cell extract) [Clavibacter michiganensis subsp. sepedonicus]; NADH (2% accumulation of 4-chlorobenzoyl-CoA in cell extract) [Coryneform bacterium]; NADPH (100% accumulation of 4-chlorobenzoyl-CoA in cell extract) [Clavibacter michiganensis subsp. sepedonicus, Coryneform bacterium]
Activators (+): dithiothreitol (accumulation of 13% 4-chlorobenzoyl-CoA in cell extract) [Clavibacter michiganensis subsp. sepedonicus]; glutathione (accumulation of 14% 4-chlorobenzoyl-CoA in cell extract) [Clavibacter michiganensis subsp. sepedonicus]; MgATP2- (conversation of 2,4-dichlorobenzoyl-CoA in cytosolic fraction) [Clavibacter michiganensis subsp. sepedonicus]
Specific activity: 0.0008 µmol/min/mg [Clavibacter michiganensis subsp. sepedonicus]